SMCHD1: innate immunity interactions
Curated in InnateDB. Organism: Homo sapiens.

- EED physically associates with SMCHD1 (physical association). anti bait coimmunoprecipitation, epithelial cell, prostate gland, PMID 24457600